MNXR160733: Phosphatidylinositol-4-phosphate 5-kinase (16:1(9Z)/16:0)

Reaction: 1-Phosphatidyl-1D-myo-inositol 4,5-bisphosphate(16:1(9Z)/16:0) + ADP = 1-Phosphatidyl-1D-myo-inositol 4-phosphate(16:1(9Z)/16:0) + ATP
Not balanced or not checked.

The same reaction in each source database:
- BiGG PI4P5K_HDE_PALM_c (Phosphatidylinositol-4-phosphate 5-kinase (16:1(9Z)/16:0)): ADP C10H12N5O10P2 + H+ + 1-Phosphatidyl-1D-myo-inositol 4,5-bisphosphate(16:1(9Z)/16:0) = ATP C10H12N5O13P3 + 1-Phosphatidyl-1D-myo-inositol 4-phosphate(16:1(9Z)/16:0)
